UDP-N-acetyl-alpha-D-glucosamine biosynthesis in Enterobacter sp. (strain 638)

Class: Nucleotide-sugar biosynthesis

Sub-pathway: N-acetyl-alpha-D-glucosamine 1-phosphate from alpha-D-glucosamine 6-phosphate (route II)
Step 2 of 2: Bifunctional protein GlmU, gene glmU (Ent638_4135), UniProt A4WGF8, EC 2.7.7.23, 2.3.1.157
  alpha-D-glucosamine 1-phosphate + acetyl-CoA = N-acetyl-alpha-D-glucosamine 1-phosphate + CoA + H(+) [RHEA:13725]
  N-acetyl-alpha-D-glucosamine 1-phosphate + UTP + H(+) = UDP-N-acetyl-alpha-D-glucosamine + diphosphate [RHEA:13509]
  Cofactors: Mg(2+)
  Location: Cytoplasm
  Function: Catalyzes the last two sequential reactions in the de novo biosynthetic pathway for UDP-N-acetylglucosamine (UDP-GlcNAc). The C-terminal domain catalyzes the transfer of acetyl group from acetyl coenzyme A to glucosamine-1-phosphate (GlcN-1-P) to produce N-acetylglucosamine-1-phosphate (GlcNAc-1-P), which is converted into UDP-GlcNAc by the transfer of uridine 5-monophosphate (from uridine 5-triphosphate), a reaction catalyzed by the N-terminal domain.
  Evidence for the pathway: by sequence model

Sub-pathway: UDP-N-acetyl-alpha-D-glucosamine from N-acetyl-alpha-D-glucosamine 1-phosphate
Step 1 of 1: Bifunctional protein GlmU, gene glmU (Ent638_4135), UniProt A4WGF8, EC 2.7.7.23, 2.3.1.157
  alpha-D-glucosamine 1-phosphate + acetyl-CoA = N-acetyl-alpha-D-glucosamine 1-phosphate + CoA + H(+) [RHEA:13725]
  N-acetyl-alpha-D-glucosamine 1-phosphate + UTP + H(+) = UDP-N-acetyl-alpha-D-glucosamine + diphosphate [RHEA:13509]
  Cofactors: Mg(2+)
  Location: Cytoplasm
  Function: Catalyzes the last two sequential reactions in the de novo biosynthetic pathway for UDP-N-acetylglucosamine (UDP-GlcNAc). The C-terminal domain catalyzes the transfer of acetyl group from acetyl coenzyme A to glucosamine-1-phosphate (GlcN-1-P) to produce N-acetylglucosamine-1-phosphate (GlcNAc-1-P), which is converted into UDP-GlcNAc by the transfer of uridine 5-monophosphate (from uridine 5-triphosphate), a reaction catalyzed by the N-terminal domain.
  Evidence for the pathway: by sequence model
